Automatic matches of the figure's words to Homo sapiens gene names (unchecked): TAL1, GATA2, IGF1R, JAK2, IGF1, EPOR, GAB1, LYN, GATA1, NFE2, GFI1B, EPO

Caption: Different stages of erythropoiesis and regulatory processes (including cytokines, transcription factors and related signal transduction proteins).
Paper: PI3K/Akt signaling transduction pathway, erythropoiesis and glycolysis in hypoxia. Youbang Xie, et al. Mol Med Rep. 2019 Feb;19(2):783-791. PMC6323245, Figure 1
Pathway figure: Different stages of erythropoiesis and regulatory processes (including cytokines, transcription factors and related signal transduction proteins)
